Reaction: partially N-deacetylated poly-beta-1,6-N-acetyl-D-glucosamine (MNXM732300) [side 1] = partially N-deacetylated poly-beta-1,6-N-acetyl-D-glucosamine (MNXM732300) [side 2]
Mass and charge balanced. Transport between compartments.

The same reaction in each source database:
- ModelSEED: partially N-deacetylated poly-beta-1,6-N-acetyl-D-glucosamine [inside] = partially N-deacetylated poly-beta-1,6-N-acetyl-D-glucosamine [outside]

Names: TRANS-RXN0-275.ce

Source identifiers: ModelSEED rxn29144
MetaNetX MNXR178661
